Reaction: pyruvate (MNXM23) [side 1] + 2 Na(+) (MNXM27) [side 1] = pyruvate (MNXM23) [side 2] + 2 Na(+) (MNXM27) [side 2]
Mass and charge balanced. Transport between compartments.
Compounds:
- pyruvate (MNXM23; chebi:15361), C3H3O3, charge -1, SMILES CC(=O)C(=O)[O-]
- Na(+) (MNXM27; chebi:29101), Na, charge 1, SMILES [Na+]

The same reaction in each source database:
- BiGG: 2 Sodium [cytosol] + Pyruvate [cytosol] = 2 Sodium [extracellular] + Pyruvate [extracellular]
- Rhea: pyruvate(out) + 2 Na(+)(out) = pyruvate(in) + 2 Na(+)(in)

Names: Pyruvate transport via sodium symport

Source identifiers: BiGG PYRt4_2, Rhea 72943
MetaNetX MNXR103386
